branching glycogen (cpd15413) in ModelSEED biochemistry

formula C30H52O26, charge 0, mass 828.0

BiGG bglycogen

Formed in:
- Glycogen <=> branching glycogen (rxn08605, EC 2.4.1.18)
Consumed in:
- Phosphate + branching glycogen <=> Glucose-1-phosphate (rxn08611, EC 2.4.1.1)
- Phosphate + branching glycogen <=> Glucose-1-phosphate + glycogen(n-1)branch (rxn10363, EC 2.4.1.1)